Pathway: poly(ribitol phosphate) teichoic acid biosynthesis
Organism: Streptococcus agalactiae serotype Ia (strain ATCC 27591 / A909 / CDC SS700)

Class: Cell wall biogenesis

Member: Ribitol-5-phosphate cytidylyltransferase, gene tarI (SAK_1452), UniProt Q3K093, EC 2.7.7.40
  D-ribitol 5-phosphate + CTP + H(+) = CDP-L-ribitol + diphosphate [RHEA:12456]
  Function: Catalyzes the transfer of the cytidylyl group of CTP to D-ribitol 5-phosphate.
  Evidence for the pathway: by sequence model
